MNXR169997: reaction in the MetaNetX namespace

Reaction: an N-acylethanolamine (MNXM1108253) + a 1-acyl-sn-glycero-3-phosphate (MNXM728506) = N,1-diacyl-sn-glycero-3-phosphoethanolamine (MNXM728660) + H2O (WATER)
Not balanced or not checked.
Compounds:
- an N-acylethanolamine (MNXM1108253; chebi:52640), C3H6NO2*, charge 0, SMILES [*]C(=O)NCCO
- a 1-acyl-sn-glycero-3-phosphate (MNXM728506; chebi:57970), C4H6O7P*, charge -2, SMILES [*]C(=O)OC[C@@H](O)COP(=O)([O-])[O-]
- N,1-diacyl-sn-glycero-3-phosphoethanolamine (MNXM728660; chebi:85216), C7H11NO8P*2, charge -1, SMILES [*]C(=O)NCCOP(=O)([O-])OC[C@H](O)COC([*])=O
- H2O (WATER; mnx:WATER), H2O, charge 0, SMILES [H]O[H]

The same reaction in each source database:
- Rhea 53164: N,1-diacyl-sn-glycero-3-phosphoethanolamine + H2O = an N-acylethanolamine + a 1-acyl-sn-glycero-3-phosphate + H(+)
